Operon: cyuPA
Species: Escherichia coli K-12 MG1655
Database: RegulonDB 14.5
Location: 3255341-3258010, reverse strand
Promoter sequences: the transcription start is the capital letter

Genes in order:
1. cyuP (b3110): L-cysteine importer
2. cyuA (b4470): L-cysteine desulfidase

Transcription units:
- cyuP, cyuA; activated by DecR. Strong evidence, PMID 27435271, 28607157.
